Biotin biosynthesis in Coprothermobacter proteolyticus (strain ATCC 35245 / DSM 5265 / OCM 4 / BT)

Class: Cofactor biosynthesis

Member: 8-amino-7-oxononanoate synthase, gene COPRO5265_1289, UniProt B5Y9Z4, EC 2.3.1.47
  6-carboxyhexanoyl-[ACP] + L-alanine + H(+) = (8S)-8-amino-7-oxononanoate + holo-[ACP] + CO2 [RHEA:42288]
  Cofactors: pyridoxal 5'-phosphate
